Text mining of the figure suggests these Homo sapiens genes: RAD51, BRCA2, PALB2, BRCA1, BARD1, RAD51C, XRCC3, RAD51B, RAD51D, XRCC2, SWSAP1
Text mining of the figure suggests these Mus musculus genes: Rad51, Brca2, Palb2, Brca1, Bard1, Rad51c, Xrcc3, Rad51b, Rad51d, Swsap1

Caption: Mechanisms of DNA double-strand break repair in somatic cells. (A) DNA double-strand break repair pathway choice is driven by many factors such as cell cycle stage, availability of sister chromatids, and other chromatin-shaping elements. (B) Non-homologous end-joining (NHEJ) is the predominant DSB repair pathway in G1 phase, but also operates throughout the remaining interphase of the cell cycle. Ligation of DSB ends is mediated by the central NHEJ factors Ku70/80 and DNA-PKcs. Prior to ligation, processing of DSB ends and regulation of the ligation reaction is orchestrated by additional DNA repair factors. (C) Single-strand annealing (SSA) operates in S and G2 phases of the cell cycle when extensive resection at the DSB ends can be employed for generating ssDNA patches. Annealing of ssDNA is catalyzed by the RAD52 recombinase and down-stream processing of 3′-flaps and ligation of DNA is mediated by additional specialized DNA repair/replication factors. (D) Homologous Recombination (HR) is limited by the availability of an intact sister chromatid serving as a template to restore the lost genetic information. Therefore, HR operates in S and G2 phases of the cell cycle after DNA replication generates homologous sister chromatids. Initially, DSB ends are resected, and the resulting 3′ ssDNA overhangs are bound by Replication Protein A (RPA). RPA is subsequently replaced by the RAD51 recombinase, leading to the formation of a RAD51 nucleo-protein filament. RAD51 recruitment to ssDNA is mediated by BARD1, BRCA1, PALB2, and BRCA2 proteins and stabilization of RAD51 filaments is promoted by BRDX2, CX3, and Shu complexes (see protein composition of complexes in box (E)). Stable RAD51 filaments search for homologous sequences in the sister chromatid, and subsequent strand invasion into the homologous sister chromatid and D-loop formation are fundamental steps before enabling DNA repair synthesis. After DNA synthesis, two sub-pathways of HR can be employed. During Double-strand break repair (DSBR), DNA repair synthesis promotes D-loop extension and second end capture, resulting in double Holiday Junctions (dHJ), which are either dissolved or resolved by specialized enzymes, resulting in either non-crossing-over or crossing-over products, respectively. In the case of the second HR sub-pathway, called synthesis-dependent strand annealing (SDSA), nascent DNA is displaced from the D-loop and anneals with the second end of the DSB, resulting in non-crossing-over products. In the case of a broken replication fork, if a second DSB end is not available, break-induced replication (BIR) can occur, using the intact sister chromatid as a template. (E) Legend of symbols for respective DNA repair enzymes.
Paper: Homologous Recombination as a Fundamental Genome Surveillance Mechanism during DNA Replication. Julian Spies, et al. Genes (Basel). 2021 Dec;12(12):1960. PMC8701046, F1
Pathway figure: Homologous Recombination as a Fundamental Genome Surveillance Mechanism during DNA Replication
